Organism: Pseudomonas aeruginosa PAO1
Location: Cytoplasmic
General function: regulation of transcription, DNA-templated, positive regulation of cell motility, negative regulation of secondary metabolite biosynthetic process, positive regulation of lipid biosynthetic process, positive regulation of superoxide dismutase activity, regulation of response to reactive oxygen species
Specific function: sequence-specific DNA binding transcription factor activity, transcription regulatory region DNA binding

Protein: OxyR (oxyR, PA5344)